IL12RB1: pathway-derived functional interactions
Reactome functional interaction network. Organism: Homo sapiens.

IL12RB1 acts on [activation, same complex, same reaction, shared input] JAK2.
IL12RB1 acts on [activation, same complex, shared input] STAT4.
IL12RB1 acts on [activation, same reaction] PIK3CA, PIK3R1.
IL12RB1 acts on [activation] LCK, NFKB2, NFKBIA, RELA, RELB, STAT1, STAT5A, STAT6.
IL12RB1 acts on [catalysis] IRS1, IRS2, PIK3CB, SHC1, SLA2, SOS1, SOS2.
IL12RB1 acts on and is acted on by [activation, expression control, same complex, shared input] STAT3.
IL12RB1 acts on and is acted on by [activation, expression control] NFKB1.
IL12RB1 acts on and is inhibited (-) by [activation, inhibition, same reaction] IFNG.
IL12RB1 inhibits (-) and is acted on by [activation, inhibition, same reaction] CD247, CD3D, CD3E, CD3G, TRAV3, TRB.
IL12RB1 inhibits (-) and is acted on by [activation, inhibition] B2M, CD8A, CD8B, HLA-A.
IL12RB1 is acted on by [activation] IL1B, NOS2.
IL12RB1 is acted on by [expression control] BCL3, EP300.
IL12RB1 is functionally linked, without direction, to [same complex, same reaction, shared input] IL2RA, IL6ST, TYK2.
IL12RB1 is functionally linked, without direction, to [same complex, shared input] CXCL8, CXCR1, IL10RA, IL11RA, IL12A, IL12RB2, IL13RA1, IL13RA2, IL15, IL20RA, IL21, IL23A, IL23R, IL3RA, IL4R, IL5RA, SOCS1, SOCS3, SPHK2.
IL12RB1 is functionally linked, without direction, to [same complex] JAK1.
IL12RB1 is functionally linked, without direction, to [same reaction] CD4, EBI3, HLA-DRA, HLA-DRB1, HLX, IL18, IL18R1, IL18RAP, IL2, IL27, IL27RA, IL2RB, IL2RG, MAPK14, MTOR, RIPK2.
IL12RB1 is inhibited by (-) [inhibition, same complex, shared input] IL12B.
IL12RB1 is inhibited by (-) [inhibition] IL4.